# Teniposide Metabolism Pathway (SMP0000602, PW000578)

Organism: Homo sapiens
Category: Metabolite Pathway / Drug Metabolism

## Description
Teniposide is a type of chemotherapy drug, derived from the epipodophyllotoxin form the American Mayapple plant. Teniposide is related to etoposide, another anti-cancer drug. It works in a similar way, inhibiting topoisomerase II. This causes single- and double-stranded DNA breaks. These breaks cause cell growth to stop and prevents cancer cells from entering mitosis. It is administered through an intravenous infusion. It is used to treat many cancers such as lymphoma, leukemia (acute lymphocytic), and neuroblastoma.

## Steps
1. Transport: Teniposide [Cytoplasm] => Teniposide [Extracellular Space]
2. NADH + Oxygen + Teniposide => Water + Formaldehyde + NAD + Teniposide catechol derivative; catalysed by Cytochrome P450 3A5 (CYP3A5), Cytochrome P450 3A4 (CYP3A4); in Endoplasmic Reticulum Membrane
3. Transport: Teniposide catechol derivative [Cytoplasm] => Teniposide catechol derivative [Extracellular Space]
4. NAD + Teniposide catechol derivative => NADH + Teniposide o-quinone derivative; catalysed by Myeloperoxidase (MPO); EC 1.11.2.2; in Endoplasmic Reticulum Membrane

## Regulation
Inhibition (-): Teniposide [Cytoplasm]; Teniposide inhibits DNA topoisomerase 2-alpha; DNA topoisomerase 2-alpha (TOP2A) [Nucleus]
Activation (+): Oxidative DNA Damage (Cell Death)

## Linked pathways
Teniposide inhibits DNA topoisomerase 2-alpha; Oxidative DNA Damage (Cell Death)

## Proteins
DNA topoisomerase 2-alpha (TOP2A, P11388); Cytochrome P450 3A4 (CYP3A4, P08684); Cytochrome P450 3A5 (CYP3A5, P20815); Myeloperoxidase (MPO, P05164)

## Metabolites
Formaldehyde; NAD; NADH; Oxygen; Teniposide; Teniposide catechol derivative; Teniposide o-quinone derivative; Water

## References
PMID 3006680, PMID 3047665, PMID 9381984, PMID 2845399, PMID 8393377, PMID 9795238, PMID 11181494, PMID 3460094, PMID 3267210, PMID 8569713, PMID 7811260, PMID 2732228, PMID 3029127, PMID 2444596, PMID 3654979